DENND5A: pathway-derived functional interactions
Reactome functional interaction network. Organism: Homo sapiens.

- DENND5A acts on [catalysis] CHM, CHML, GDI1, GDI2, RAB39A.